Mrpl20 (MGI:MGI:2137221)
GO-CAM causal activity model. Organism: Mus musculus.

Annotated activities:
- Mrpl20 acts causally upstream of or within translation [sequence orthology: GO_REF:0000008]
- Mrpl20 has structural constituent of ribosome [sequence orthology: GO_REF:0000008]
Other statements:
- Mrpl20 (located in mitochondrion) [high throughput direct assay: PMID 18614015]
- Mrpl20 (part of mitochondrial large ribosomal subunit) [sequence orthology: GO_REF:0000008]